Curated chemical-gene interactions, Comparative Toxicogenomics Database
Organism: Homo sapiens

Interactions in context:
- [CYP1A1 protein co-treated with CYP2B6 protein co-treated with CYP2C19 protein] results in decreased susceptibility to the compound (PMID 16608219)
- [CYP1A1 protein co-treated with CYP2B6 protein co-treated with CYP2C19 protein] results in decreased susceptibility to [the compound co-treated with metolachlor co-treated with Atrazine] (PMID 16608219)
- CYP2B6 protein results in increased metabolism of and results in decreased susceptibility to the compound (PMID 15853388)

Compound: norflurazone (MeSH C008677)
